Candidate Homo sapiens genes, from OCR of the figure and alias matching: PTCRA, WDTC1

Caption: Metabolic pathway illustrating the anaerobic breakdown of l-threonine to propionate, in which the first reaction is catalyzed by biodegradative threonine deaminase (TdcB).
Paper: Crystallization and preliminary X-ray crystallographic analysis of biodegradative threonine deaminase (TdcB) from Salmonella typhimurium             . Dhirendra K. Simanshu, et al. Acta Crystallogr Sect F Struct Biol Cryst Commun. 2006 Mar 1;62(Pt 3):275-278. PMC2197173, F1
Pathway figure: Metabolic pathway illustrating the anaerobic breakdown of l-threonine to propionate, in which the first reaction is catalyzed by biodegradative threonine deaminase (TdcB)
